# Lapachenole
KEGG compound C09950

Properties
* Formula: C16H16O2
* Exact mass: 240.1150
* Mol weight: 240.30

Cross-references
* CAS: 573-13-7
* PubChem: 12136
* KNApSAcK: C00003002
* NIKKAJI: J11.530D
